SDHA: pathway-derived functional interactions
Reactome functional interaction network. Organism: Homo sapiens.

- SDHA is acted on by [activation] SDHAF2.
- SDHA is acted on by [catalysis, same complex, shared input] SDHAF4.
- SDHA is functionally linked, without direction, to [same complex, shared input] SDHAF1, SDHAF3, SDHB, SDHC, SDHD.
- SDHA is inhibited by (-) [inhibition] TRAP1.